MNXR184876: reaction in the MetaNetX namespace

Reaction: 12-ethyl-8-propylbacteriochlorophyllide e (MNXM1100411) + H2O (WATER) = 12-ethyl-71,71-dihydroxy-8-propylbacteriochlorophyllide c (MNXM1100518)
Not balanced or not checked.

The same reaction in each source database:
- ModelSEED rxn42940: 12-ethyl-71,71-dihydroxy-8-propylbacteriochlorophyllide c = H2O + 12-ethyl-8-propylbacteriochlorophyllide e
